Organism: Clostridium cellulolyticum H10
Source: RegPrecise 3
Regulator type: RNA regulatory element
Size: 3 genes in 1 operons
Method: comparative genomics reconstruction; positions are relative to the first gene's start codon

Regulated operons:
- infC-rpmI-rplT. Element: AAAACAAGAAGAAGT... at -220 (score 41.7). Genes: infC (Ccel_1311): Translation initiation factor 3; rpmI (Ccel_1312): LSU ribosomal protein L35p; rplT (Ccel_1313): LSU ribosomal protein L20p.

Regulon: L20_leader regulon
Biological process: Ribosome biogenesis
Regulator family: RF00558
Regulog: L20_leader - Clostridiaceae
